Reaction: NADH + Acetoacetyl-S-pantetheine = (S)-3-Hydroxybutanoyl-S-pantetheine + NAD(+)
Not balanced or not checked.

The same reaction in each source database:
- SABIO-RK: NADH + H+ + Acetoacetyl-S-pantetheine = NAD+ + (S)-3-Hydroxybutanoyl-S-pantetheine

Names: 3-hydroxyacyl-CoA dehydrogenase
EC numbers: 1.1.1.35 (3-hydroxyacyl-CoA dehydrogenase)
Source identifiers: SABIO-RK 11365
MetaNetX MNXR130445
